Working model summarizing key conclusions from this study
Failure to repair damaged NAD(P)H blocks de novo serine synthesis in human cells. Adhish S. Walvekar, et al. Cell Mol Biol Lett. 2025;30(NA). PMC11715087, F9

A working model summarizing key conclusions from this study. Upper panel: NAXD-deficient yeast and human cells display inhibition of de novo serine synthesis. In human cells, this effect is revealed only under certain conditions, such as cultivation in the presence of galactose instead of glucose. It is possible that this blockage of the serine synthesis pathway contributes to downstream perturbations in lipid metabolism, which were suggested on the basis of plasma metabolomic analyses in a NAXD patient [18]. Lower panel: NR and inosine partially rescue NAXD deficiency phenotypes via distinct mechanisms. Our results suggest that inosine exerts a rescue effect in HAP1 NAXDko cells by reducing the cells' reliance on the serine synthesis pathway for downstream metabolic processes, whereas NR supplementation presumably leads to positive effects via relieving PHGDH inhibition through reduced NADHX burden and/or increased NAD+/NADH ratio

Possible Homo sapiens genes, matched automatically to the figure's text: NAXD, PHGDH, HAP1
